Causal activity model. Organism: Mus musculus.

1. activity of MGI:3719085 [mutant phenotype: PMID 29911975]
   is causally upstream of or within step 2 (neuron migration) [mutant phenotype: PMID 29911975]
2. neuron migration
   occurs in: cerebral cortex [PMID 29911975]
3. activity of MGI:3719085 [mutant phenotype: PMID 29911975]
   is causally upstream of or within step 4 (cytoskeleton organization) [mutant phenotype: PMID 29911975]
4. cytoskeleton organization
   occurs in: cerebral cortex [PMID 29911975]
5. activity of Ptk2b [mutant phenotype: PMID 29911975]
   is causally upstream of or within step 6 (neuron migration) [mutant phenotype: PMID 29911975]
6. neuron migration
   occurs in: cerebral cortex [PMID 29911975]
7. activity of Ptk2b [mutant phenotype: PMID 29911975]
   is causally upstream of or within step 8 (activation of GTPase activity) [mutant phenotype: PMID 29911975]
8. activation of GTPase activity
   occurs in: cerebral cortex [PMID 29911975]
9. activity of Wasf2 [direct assay: PMID 29911975]
   is causally upstream of or within step 10 (neuron migration) [direct assay: PMID 29911975]
10. neuron migration
   occurs in: cerebral cortex [PMID 29911975]
11. activity of Abi2 [direct assay: PMID 29911975]
   is causally upstream of or within step 12 (neuron migration) [direct assay: PMID 29911975]
12. neuron migration
   occurs in: cerebral cortex [PMID 29911975]
13. activity of Ptk2b [mutant phenotype: PMID 29911975]
   is causally upstream of or within Golgi organization [mutant phenotype: PMID 29911975]
14. activity of MGI:3719085 [mutant phenotype: PMID 29911975]
   is causally upstream of or within lamellipodium organization [mutant phenotype: PMID 29911975]
15. activity of Ptk2b [mutant phenotype: PMID 29911975]
   is causally upstream of or within cytoskeleton organization [mutant phenotype: PMID 29911975]
Other statements:
- MGI:3719085
- Ptk2b
- activation of GTPase activity
- cerebral cortex
- molecular_function
- neuron migration

Gene products: Abi2, MGI:3719085, Ptk2b, Wasf2

Model: Pcdha, Ptk2b, Wasf2, Abi2 mouse PMID:29911975